Phosphatidylethanolamine biosynthesis in Escherichia coli O6:H1 (strain CFT073 / ATCC 700928 / UPEC)

Class: Phospholipid metabolism

Sub-pathway: phosphatidylethanolamine from CDP-diacylglycerol
Step 2 of 2: Phosphatidylserine decarboxylase proenzyme, gene psd (c5247), UniProt P0A8K2, EC 4.1.1.65
  a 1,2-diacyl-sn-glycero-3-phospho-L-serine + H(+) = a 1,2-diacyl-sn-glycero-3-phosphoethanolamine + CO2 [RHEA:20828]
  Cofactors: pyruvate
  Location: Cell membrane; Peripheral membrane protein
  Function: Catalyzes the formation of phosphatidylethanolamine (PtdEtn) from phosphatidylserine (PtdSer).
  Evidence for the pathway: by sequence model
